Level of organisation: Molecular
Component: process catalytic activity (GO:0003824), object type II iodothyronine deiodinase (PR:000006481), action decreased
Downstream events: Decreased, Triiodothyronine (T3); Reduced, Posterior swim bladder inflation; Decreased, Triiodothyronine (T3) in tissues; Brain thyroid hormone (T4/T3) decreased
Taxa (evidence): rat (moderate), human (high), pigs (moderate), Oreochromis niloticus (moderate), zebrafish (moderate), fathead minnow (moderate), African clawed frog, mammals (high), fish (high)
Life stages: All life stages (moderate)
Sex: Unspecific (moderate)

Name: Inhibition, Deiodinase 2
Key event 1002, AOP-Wiki

Part of:
- Deiodinase 2 inhibition leading to increased mortality via reduced posterior swim bladder inflation (AOP 155, as molecular initiating event)
- Deiodinase 2 inhibition leading to increased mortality via reduced anterior swim bladder inflation (AOP 156, as molecular initiating event)
- Type II iodothyronine deiodinase (DIO2) inhibition leading to altered amphibian metamorphosis (AOP 190, as molecular initiating event)
- Decreased thyroid hormone levels in the brain regulated via transport, metabolism and TR activation leading to decreased cognition and motor function (AOP 610, as molecular initiating event)

How it works:
Disruption of the thyroid hormone system is increasingly being recognized as an important toxicity pathway, as it can cause many adverse outcomes. Thyroid hormones do not only play an important role in the adult individual, but they are also critical during embryonic development. Thyroid hormones (THs) play an important role in a wide range of biological processes in vertebrates including growth, development, reproduction, cardiac function, thermoregulation, response to injury, tissue repair and homeostasis. Numerous chemicals are known to disturb thyroid function, for example by inhibiting thyroperoxidase (TPO) or deiodinase (DIO), upregulating excretion pathways or modifying gene expression. The two major thyroid hormones are triiodothyronine (T3) and thyroxine (T4), both iodinated derivatives of tyrosine. Most TH actions depend on the binding of T3 to its nuclear receptors. Active and inactive THs are tightly regulated by enzymes called iodothyronine deiodinases (DIO). The activation occurs via outer ring deiodination (ORD), i.e. removing iodine from the outer, phenolic ring of T4 to form T3, while inactivation occurs via inner ring deiodination (IRD), i.e. removing iodine from the inner tyrosol ring of T4 or T3.
Three types of iodothyronine deiodinases (DIO1-3) have been described in vertebrates that activate or inactivate THs and are therefore important mediators of TH action. All deiodinases are integral membrane proteins of the thioredoxin superfamily that contain selenocysteine in their catalytic centre. Type I deiodinase is capable to convert T4 into T3, as well as to convert reverse T3 (rT3) to 3,3'-Diiodothyronine (3,3’ T2), through outer ring deiodination. rT3, rather than T4, is the preferred substrate for DIO1. furthermore, DIO1 has a very high Km (µM range, compared to nM range for DIO2) (Darras and Van Herck, 2012). Type II deiodinase (DIO2) is only capable of ORD activity with T4 as a preferred substrate (i.e., activation of T4 to T3). DIO3 can inner ring deiodinate T4 and T3 to the inactive forms of THs, rT3 and 3,3’-T2 respectively. DIO2 is a transmembrane protein anchored to the endoplasmic reticulum and the active site faces the perinuclear cytosol. The relative contribution of the DIOs to thyroid hormone levels varies amongst species, developmental stages and tissues.

How it is measured or detected:
At this time, there are no approved OECD or EPA guideline protocols for measurement of DIO inhibition. Deiodination is the major pathway regulating T3 bioavailability in mammalian tissues. In vitro assays can be used to examine inhibition of deiodinase 2 (DIO2) activity upon exposure to thyroid disrupting compounds.
Several methods for deiodinase activity measurements are available. A first in vitro assay measures deiodinase activities by quantifying the radioactive iodine release from iodine-labelled substrates, depending on the preferred substrates of the isoforms of deiodinases (Forhead et al., 2006; Pavelka, 2010; Houbrechts et al., 2016; Stinckens et al., 2018). Each of these assays requires a source of deiodinase which can be obtained for example using unexposed pig liver tissue (available from slaughterhouses) or rat liver tissue. Olker et al. (2019) on the other hand used an adenovirus expression system to produce the DIO2 enzyme and developed an assay for nonradioactive measurement of iodide released using the Sandell-Kolthoff method, a photometric method based on Ce4+ reduction (Renko et al., 2012). This assay was then used to screen the ToxCast Phase 1 chemical library. The specific synthesis of DIO2 through the adenovirus expression system provides an important advantage over other methods where activity of the different deiodinase isoforms needs to be distinguished in other ways, such as based on differences in enzyme kinetics.
Measurements of in vivo deiodinase activity in tissues collected from animal experiments are scarce. Noyes et al. (2011) showed decreased rate of outer ring deiodination (mediated by DIO1 and DIO2) in whole fish microsomes after exposure to BDE-209. After incubation with the substrate, thyroid hormone levels were measured using LC-MS/MS. Houbrechts et al. (2016) confirmed DIO2 deiodination activity in a DIO1-DIO2 knockdown zebrafish at the ages of 3 and 7 days post fertilization. Decreased T3 levels are often used as evidence of DIO inhibition, for example after exposure to iopanoic acid, in fish species such as zebrafish (Stinckens et al., 2020) and fathead minnow (Cavallin et al., 2017). It should be noted that it is difficult to make the distinction between decreased T3 levels caused by outer ring deiodination mediated by DIO2 inhibition or DIO1 inhibition.

Taxonomic applicability:
Taxonomic: Deiodination by DIO enzymes is known to exist in a wide range of vertebrates and invertebrates. This KE is plausibly applicable across vertebrates. Reports of inhibition of DIO2 activity are relatively scarce compared to DIO1. Studies reporting DIO2 inhibition have used human recombinant DIO2 enzyme (Olker et al., 2019), primary human astrocytes (Roberts et al., 2015), rat pituitary (Li et al., 2012), pig liver (Stinckens et al., 2018), Nile tilapia (Oreochromis niloticus) liver (Walpita et al., 2007). Evidence for fish (e.g., zebrafish and fathead minnow) is mostly indirect since DIO enzyme activity is usually not measured in chemical exposure experiments. Houbrechts et al. (2016) showed decreased DIO2 activity in a DIO1-DIO2 knockdown zebrafish at the ages of 3 and 7 days post fertilization together with impaired swim bladder inflation, showing that the enzyme is present, the activity is measurable and impairing its activity has negative effects. Noyes confirmed decreased outer ring deiodination activity in fathead minnows exposed to decabromodiphenyl ether (BDE-209). Walpita et al. (2007) showed decreased DIO2 activity in the liver of Nile tilapia injected with dexamethasone. Stinckens et al. (2018) showed that chemicals with DIO inhibitory potential in pig liver impaired swim bladder inflation in zebrafish, a thyroid hormone regulated process. Six out of seven DIO1 inhibitors impaired posterior chamber inflation, but almost all of these compounds also inhibit DIO2. TCBPA, the only compound that inhibits DIO1 and not DIO2, had no effect on the posterior swim bladder. Based on these results, DIO2 seemed to be more important than DIO1.
In mammals, DIO2 is thought to control the intracellular concentration of T3, while DIO1 is thought to be more important in determining systemic T3 levels. The cells that express DIO2 locally produce T3 that can more rapidly access the thyroid receptors in the nucleus than T3 from plasma (Bianco et al., 2002). For example, DIO2 is highly expressed in the mammalian brain. However, this hypothesis has been challenged. For example, Maia et al. (2005) determined that in a normal physiological situation in humans the contribution of DIO2 to plasma T3 levels is twice that of DIO1. Only in a hyperthyroid state was the contribution of DIO1 higher than that of DIO2. A DIO1 knockout mouse showed normal T3 levels and a normal general phenotype and DIO1 was rather found to play a role in limiting the detrimental effects of conditions that alter normal thyroid function, including hyperthyroidism and iodine deficiency (Schneider et al., 2006). van der Spek et al. concluded that the primary role of DIO1 in vivo is to degrade inactivated TH (van der Spek et al., 2017).
The presence of DIO1 in the liver of teleosts has been a controversial issue and DIO1 function in teleostean and amphibian T3 plasma regulation is unclear (Finnson et al., 1999; Kuiper et al., 2006). In teleosts, DIO2 has a markedly higher activity level compared to other vertebrates and it is expressed in liver (Orozco and Valverde, 2005), suggesting its importance in determining systemic thyroid hormone levels. This could explain why DIO2 inhibition seems to be more important than DIO1 inhibition in determining the adverse outcome in zebrafish (Stinckens et al., 2018).
According to the evaluation of the empirical taxonomic domain of applicability (tDOA) of an adverse outcome pathway network for thyroid hormone system disruption (THSD) by Haigis et al., 2023, the level of confidence for a linkage between DIO2 inhibition and reduced thyroid hormone (TH) levels was considered high for mammals and fish (Cavallin et al., 2017, Da Silva et al., 2019, Darras, 2021, Darras and Van Herck, 2012, Galton et al., 2007, 2009 , Haselman et al., 2022, Houbrechts et al., 2016a,b, 2019, Noyes et al., 2011, Olker et al., 2019, Rosene et al., 2010, Schneider et al., 2001, Stinckens et al., 2018, 2020, Walpita et al., 2010). This was supported by structural protein conservation analysis by Lalone et al., 2018 and Haigis et al., 2023. Structural protein conservation of mammalian, fish, amphibian, reptilian and avian DIO2 was found compared to the human (Homo sapiens) protein target using the U.S. Environmental Protection Agency’s Sequence Alignment to Predict Across Species Susceptibility (SeqAPASS v6.0; seqapass.epa.gov/seqapass/) tool, while acknowledging the potential existence of interspecies differences in conservation. No empirical evidence linking DIO2 inhibition to THSD was found for reptiles and birds.
Life stage: Deiodinase activity is important for all vertebrate life stages. Already during early embryonic development, deiodinase activity is needed to regulate thyroid hormone concentrations and coordinate developmental processes. DIO2 shows more marked changes in expression around the time of the embryo-larval and larval-to-juvenile transition periods during zebrafish development, highlighting its importance for early life stages (Vergauwen et al., 2018).
Sex: This KE is plausibly applicable to both sexes. Deiodinases are important for TH homeostasis and identical in both sexes. Therefore inhibition of deiodinases is not expected to be sex-specific.

References:
Bianco, A.C., Salvatore, D., Gereben, B., Berry, M.J., Larsen, P.R., 2002. Biochemistry, cellular and molecular biology, and physiological roles of the iodothyronine selenodeiodinases. Endocrine Reviews 23, 38-89.
Cavallin JE, Ankley GT, Blackwell BR, Blanksma CA, Fay KA, Jensen KM, Kahl MD, Knapen D, Kosian PA, Poole ST et al. 2017. Impaired swim bladder inflation in early life stage fathead minnows exposed to a deiodinase inhibitor, iopanoic acid. Environmental Toxicology and Chemistry. 36(11):2942-2952.
Da Silva, M. M., Goncalves, C. F. L., Miranda-Alves, L., Fortunato, R. S., Carvalho, D. P., and Ferreira, A. C. F. (2019). Inhibition of type 1 iodothyronine deiodinase by bisphenol A. Horm. Metab. Res. 51, 671–677.
Darras, V. M. (2021). Deiodinases: How nonmammalian research helped shape our present view. Endocrinology 162.
Darras, V.M., Van Herck, S.L.J., 2012. Iodothyronine deiodinase structure and function: from ascidians to humans. Journal of Endocrinology 215, 189-206.
Forhead, A.J., Curtis, K., Kaptein, E., Visser, T.J., Fowden, A.L., 2006. Developmental control of iodothyronine deiodinases by cortisol in the ovine fetus and placenta near term. Endocrinology 147, 5988-5994.
Galton, V. A., Wood, E. T., St. Germain, E. A., Withrow, C. A., Aldrich, G., St. Germain, G. M., Clark, A. S., and St. Germain, D. L. (2007). Thyroid hormone homeostasis and action in the type 2 deiodinase-deficient rodent brain during development. Endocrinology 148, 3080–3088.
Galton, V. A., Schneider, M. J., Clark, A. S., and St. Germain, D. L. (2009). Life without thyroxine to 3,5,30-triiodothyronine conversion: Studies in mice devoid of the 50-deiodinases. Endocrinology 150, 2957–2963.
Haigis A-C., Vergauwen L., LaLone C.A., Villeneuve D.L., O'Brien J.M., Knapen D. (2023). Cross-species applicability of an adverse outcome pathway network for thyroid hormone system disruption. Toxicol Sci. 195, 1-27.
Haselman, J. T., Olker, J. H., Kosian, P. A., Korte, J. J., Denny, J. S., Tietge, J. E., Hornung, M. W., and Degitz, S. J. (2022). Characterization of the mechanistic linkages between iodothyronine deiodinase inhibition and impaired Thyroid-Mediated growth and development in Xenopus laevis sing iopanoic acid. Toxicol. Sci. 187, 139–149.
Houbrechts, A.M., Delarue, J., Gabriels, I.J., Sourbron, J., Darras, V.M., 2016. Permanent Deiodinase Type 2 Deficiency Strongly Perturbs Zebrafish Development, Growth, and Fertility. Endocrinology 157, 3668-3681.
Houbrechts, A. M., Vergauwen, L., Bagci, E., Van houcke, J., Heijlen, M., Kulemeka, B., Hyde, D. R., Knapen, D., and Darras, V. M. (2016b). Deiodinase knockdown affects zebrafish eye development at the level of gene expression, morphology and function. Mol. Cell. Endocrinol. 424, 81–93.
Houbrechts, A. M., Van houcke, J., and Darras, V. M. (2019). Disruption of deiodinase type 2 in zebrafish disturbs male and female reproduction. Journal of Endocrinology 241, 111–123.
Lalone, C. A., Villeneuve, D. L., Doering, J. A., Blackwell, B. R., Transue, T. R., Simmons, C. W., Swintek, J., Degitz, S. J., Williams, A. J., and Ankley, G. T. (2018). Evidence for cross species extrapolation of mammalian-based high-throughput screening assay results. Environ. Sci. Technol. 52, 13960–13971.
Li, N.N., Jiang, Y.Q., Shan, Z.Y., Teng, W.P., 2012. Prolonged high iodine intake is associated with inhibition of type 2 deiodinase activity in pituitary and elevation of serum thyrotropin levels. British Journal of Nutrition 107, 674-682.
Noyes PD, Hinton DE, Stapleton HM. 2011. Accumulation and debromination of decabromodiphenyl ether (bde-209) in juvenile fathead minnows (pimephales promelas) induces thyroid disruption and liver alterations. Toxicological Sciences. 122(2):265-274.
Olker, J.H., Korte, J.J., Denny, J.S., Hartig, P.C., Cardon, M.C., Knutsen, C.N., Kent, P.M., Christensen, J.P., Degitz, S.J., Hornung, M.W., 2019. Screening the ToxCast Phase 1, Phase 2, and e1k Chemical Libraries for Inhibitors of Iodothyronine Deiodinases. Toxicological Sciences 168, 430-442.
Orozco, A., Valverde, R.C., 2005. Thyroid hormone deiodination in fish. Thyroid 15, 799-813.
Pavelka, S., 2010. Radiometric enzyme assays: development of methods for extremely sensitive determination of types 1, 2 and 3 iodothyronine deiodinase enzyme activities. Journal of Radioanalytical and Nuclear Chemistry 286, 861-865.
Renko, K., Hoefig, C.S., Hiller, F., Schomburg, L., Kohrle, J., 2012. Identification of Iopanoic Acid as Substrate of Type 1 Deiodinase by a Novel Nonradioactive Iodide-Release Assay. Endocrinology 153, 2506-2513.
Renko, K., Schache, S., Hoefig, C.S., Welsink, T., Schwiebert, C., Braun, D., Becker, N.P., Kohrle, J., Schomburg, L., 2015. An Improved Nonradioactive Screening Method Identifies Genistein and Xanthohumol as Potent Inhibitors of Iodothyronine Deiodinases. Thyroid 25, 962-968.
Roberts, S.C., Bianco, A.C., Stapleton, H.M., 2015. Disruption of Type 2 Iodothyronine Deiodinase Activity in Cultured Human Glial Cells by Polybrominated Diphenyl Ethers. Chemical Research in Toxicology 28, 1265-1274.
Rosene, M. L., Wittmann, G., Arrojo E Drigo, R., Singru, P. S., Lechan, R. M., and Bianco, A. C. (2010). Inhibition of the type 2 iodothyronine deiodinase underlies the elevated plasma TSH associated with amiodarone treatment. Endocrinology 151, 5961–5970.
Schneider, M. J., Fiering, S. N., Pallud, S. E., Parlow, A. F., St. Germain, D. L., and Galton, V. A. (2001). Targeted disruption of the type 2 selenodeiodinase gene (DIO2) results in a phenotype of pituitary resistance to T4. Mol. Endocrinol. 15, 2137–2148.
Schneider, M.J., Fiering, S.N., Thai, B., Wu, S.Y., St Germain, E., Parlow, A.F., St Germain, D.L., Galton, V.A., 2006. Targeted disruption of the type 1 selenodeiodinase gene (Dio1) results in marked changes in thyroid hormone economy in mice. Endocrinology 147, 580-589.
Stinckens, E., Vergauwen, L., Ankley, G.T., Blust, R., Darras, V.M., Villeneuve, D.L., Witters, H., Volz, D.C., Knapen, D., 2018. An AOP-based alternative testing strategy to predict the impact of thyroid hormone disruption on swim bladder inflation in zebrafish. Aquatic Toxicology 200, 1-12.
Stinckens E, Vergauwen L, Blackwell BR, Anldey GT, Villeneuve DL, Knapen D. 2020. Effect of thyroperoxidase and deiodinase inhibition on anterior swim bladder inflation in the zebrafish. Environmental Science & Technology. 54(10):6213-6223.
van der Spek, A.H., Fliers, E., Boelen, A., 2017. The classic pathways of thyroid hormone metabolism. Molecular and Cellular Endocrinology 458, 29-38.
Vergauwen, L., Cavallin, J.E., Ankley, G.T., Bars, C., Gabriels, I.J., Michiels, E.D.G., Fitzpatrick, K.R., Periz-Stanacev, J., Randolph, E.C., Robinson, S.L., Saari, T.W., Schroeder, A.L., Stinckens, E., Swintek, J., Van Cruchten, S.J., Verbueken, E., Villeneuve, D.L., Knapen, D., 2018. Gene transcription ontogeny of hypothalamic-pituitary-thyroid axis development in early-life stage fathead minnow and zebrafish. General and Comparative Endocrinology 266, 87-100.
Walpita, C. N., Crawford, A. D., and Darras, V. M. (2010). Combined antisense knockdown of type 1 and type 2 iodothyronine deiodinases disrupts embryonic development in zebrafish (Danio rerio). Gen. Comp. Endocrinol. 166, 134–141.
Walpita, C.N., Grommen, S.V., Darras, V.M., Van der Geyten, S., 2007. The influence of stress on thyroid hormone production and peripheral deiodination in the Nile tilapia (Oreochromis niloticus). Gen Comp Endocrinol 150, 18-25.